# Raf1-PP2A core enzyme complex (Ppp2r1a, Ppp2ca), untreated
Organism: Mus musculus
Source: CORUM 5.0

Subunits:
1. Ppp2ca
2. Ppp2r1a
3. Raf1